EC 4.2.1.103: cyclohexyl-isocyanide hydratase (BRENDA)
Reaction: N-cyclohexylformamide = cyclohexyl isocyanide + H2O
Class: Lyases > Carbon-oxygen lyases > Hydro-lyases
Synonyms: cyclohexyl isocyanide hydratase, ICH, InhB, isocyanide hydratase, isonitrile hydratase, More, N-cyclohexylformamide hydro-lyase
KEGG pathways: Microbial metabolism in diverse environments

Protein:
- N19-2; Pseudomonas putida, Pseudomonas putida N19-2 [Goda 2001]
- inhA (Q4K977); Pseudomonas fluorescens, Pseudomonas fluorescens Pf-5 [Lakshminarasimhan 2010]
- inhA (Q8G9F9); Pseudomonas putida, Pseudomonas putida N19-2 [Goda 2002]
- inhB (E1CJF8); Arthrobacter pascens, Arthrobacter pascens F164 [Sato 2010]

Reaction and mechanism:
- N-cyclohexylformamide = cyclohexyl isocyanide + H2O (the enzyme from Pseudomonas putida strain N19-2 can also catalyse the hydration of other isonitriles to the corresponding N-substituted formamides, active site Cys101 and T102 are essential for activity, while Glu79 and Glu81 are not); Pseudomonas putida [Goda 2002]

Natural substrates and products:
- cyclohexyl isocyanide + H2O -> N-cyclohexyl formamide; Arthrobacter pascens, Arthrobacter pascens F164 [Sato 2010]
- cyclohexyl isocyanide + H2O -> N-cyclohexylformamide (enzyme is involved in nitrogen-carbon triple bond cleavage); Pseudomonas putida, Pseudomonas putida N19-2 [Goda 2001]

Substrates and products:
- substrate specificity, isocyanomethyl phosphonic acid diethyl ether is a poor substrate giving isocyanomethyl phosphonic acid diethyl ether, overview; Arthrobacter pascens, Arthrobacter pascens F164 [Sato 2010]
- the enzyme can also catalyse the hydration of other isonitriles to the corresponding N-substituted formamides; Pseudomonas putida, Pseudomonas putida N19-2 [Goda 2002]
- 1-pentyl isocyanide + H2O -> N-1-pentylformamide; Arthrobacter pascens, Arthrobacter pascens F164 [Sato 2010]
- 2-naphthyl isocyanide + H2O -> N-(2-naphthyl)formamide (active site structure, C101 is the catalytic residue, structure-function relationship, overview); Pseudomonas fluorescens, Pseudomonas fluorescens Pf-5 [Lakshminarasimhan 2010]
- benzyl isocyanide + H2O -> N-benzylformamide; Arthrobacter pascens, Arthrobacter pascens F164 [Sato 2010]
- benzyl isocyanide -> N-phenylformamide (224% of the activity with cyclohexyl isocyanide); Pseudomonas putida, Pseudomonas putida N19-2 [Goda 2001]
- cyclohexyl isocyanide + H2O -> N-cyclohexyl formamide (the substrate is partly decomposed into N-cyclohexylformamide on spontaneous and chemical, nonenzymatic reaction under acidic conditions under pH 6.0, but is over pH 6.5); Arthrobacter pascens, Arthrobacter pascens F164 [Sato 2010]
- cyclohexyl isocyanide + H2O -> N-cyclohexylformamide; Pseudomonas putida, Pseudomonas putida N19-2 [Goda 2001, Goda 2002]
- ethyl isocyanoacetate + H2O -> N-formylglycine ethyl ester; Arthrobacter pascens [Sato 2010]
- isocyanomethyl phosphonic acid diethyl ether + H2O -> formylaminomethyl-phosphonic acid diethyl ester (3% of the activity with cyclohexyl isocyanide); Pseudomonas putida, Pseudomonas putida N19-2 [Goda 2001]
- methyl isocyanoacetate + H2O -> N-formylglycine methyl ester; Arthrobacter pascens [Sato 2010]
- tert-butyl isocyanide + H2O -> N-tert-butylformamide; Arthrobacter pascens [Sato 2010]

Metals and ions:
- no metal requirements; Pseudomonas putida [Goda 2002]

Inhibitors (-):
- the hydrophilic thiol reagent iodoacetate does not influence the enzyme activity. No inhibition by LiCl, NaCl, MgCl, CaCl2, MnCl2, RbCl, CsCl, SrCl2, hydroxylamine, phenylhydrazine, semicarbazide, aminoguanidine, 2,2'-dipyridyl, o-phenanthroline, EDTA, diethyldithiocarbamate, KCN, dithiothreitol, 2-mercaptoethanol, Na2S2O4, and diisopropyl fluorophosphate, poor inhibition by Na2MoO4, ammonium persulfate, and NaN3; Arthrobacter pascens [Sato 2010]
- 4-chloromercuribenzoate (99.8% inhibition at 1 mM); Arthrobacter pascens [Sato 2010]
- 5,5'-dithiobis-(2-nitrobenzoate) (34.9% inhibition at 1 mM); Arthrobacter pascens [Sato 2010]
- 8-hydroxyquinoline (26.1% inhibition at 1 mM); Arthrobacter pascens [Sato 2010]
- Ag+ (complete inhibition at 1 mM); Arthrobacter pascens [Sato 2010]
- AgNO3 (1 mM, 99% inhibition); Pseudomonas putida [Goda 2001]
- Al3+ (21.4% inhibition at 1 mM); Arthrobacter pascens [Sato 2010]
- ammonium persulfate (1 mM, 23% inhibition); Pseudomonas putida [Goda 2001]
- Cd2+ (71.6% inhibition at 1 mM); Arthrobacter pascens [Sato 2010]
- CdCl2 (1 mM, 87% inhibition); Pseudomonas putida [Goda 2001]
- Co2+ (89.5% inhibition at 1 mM); Arthrobacter pascens [Sato 2010]
- CoCl2 (1 mM, 98% inhibition); Pseudomonas putida [Goda 2001]
- Cu2+ (complete inhibition at 1 mM); Arthrobacter pascens [Sato 2010]
- CuSO4 (1 mM, 98% inhibition); Pseudomonas putida [Goda 2001]
- Diethyldithiocarbamic acid sodium salt (1 mM, 20% inhibition); Pseudomonas putida [Goda 2001]
- Fe2+ (7.6% inhibition at 1 mM); Arthrobacter pascens [Sato 2010]
- Fe3+ (19.7% inhibition at 1 mM); Arthrobacter pascens [Sato 2010]
- FeSO4 (1 mM, 50% inhibition); Pseudomonas putida [Goda 2001]
- H2O2 (1 mM, 49% inhibition); Pseudomonas putida [Goda 2001]
- H2O2 (45.0% inhibition at 1 mM); Arthrobacter pascens [Sato 2010]
- Hg2+ (complete inhibition at 1 mM); Arthrobacter pascens [Sato 2010]
- HgCl2 (1 mM, 99% inhibition); Pseudomonas putida [Goda 2001]
- hydroxylamine (1 mM, 10% inhibition); Pseudomonas putida [Goda 2001]
- iodoacetate (1 mM, 97% inhibition); Pseudomonas putida [Goda 2001]
- KCN (1 mM, 26% inhibition); Pseudomonas putida [Goda 2001]
- N-ethylmaleimide (48.1% inhibition at 1 mM); Arthrobacter pascens [Sato 2010]
- NEM (1 mM,51% inhibition); Pseudomonas putida [Goda 2001]
- Ni2+ (95.0% inhibition at 1 mM); Arthrobacter pascens [Sato 2010]
- NiSO4 (1 mM, 98% inhibition); Pseudomonas putida [Goda 2001]
- Pb2+ (11.9% inhibition at 1 mM); Arthrobacter pascens [Sato 2010]
- PCMB (1 mM, 50% inhibition); Pseudomonas putida [Goda 2001]
- phenylmethanesulfonyl fluoride (1 mM, 57% inhibition); Pseudomonas putida [Goda 2001]
- PMSF (49.4% inhibition at 1 mM); Arthrobacter pascens [Sato 2010]
- Sn2+ (41.7% inhibition at 1 mM); Arthrobacter pascens [Sato 2010]
- SnCl2 (1 mM, 16% inhibition); Pseudomonas putida [Goda 2001]
- Zn2+ (51.9% inhibition at 1 mM); Arthrobacter pascens [Sato 2010]
- ZnCl2 (1 mM, 34% inhibition); Pseudomonas putida [Goda 2001]

KM:
- Michaelis-Menten-type kinetics; Arthrobacter pascens [Sato 2010]
- 0.0203 mM for 2-naphthyl isocyanide (pH 7.4, 25°C, recombinant mutant T102V); Pseudomonas fluorescens [Lakshminarasimhan 2010]
- 0.0207 mM for 2-naphthyl isocyanide (pH 7.4, 25°C, recombinant mutant T102S); Pseudomonas fluorescens [Lakshminarasimhan 2010]
- 0.0522 mM for 2-naphthyl isocyanide (pH 7.4, 25°C, recombinant wild-type ICH); Pseudomonas fluorescens [Lakshminarasimhan 2010]
- 0.95 mM for cyclohexyl isocyanide (pH 7.5, 25°C); Arthrobacter pascens [Sato 2010]
- 16.2 mM for cyclohexyl isocyanide; Pseudomonas putida [Goda 2001]

kcat:
- 0.092 s-1 for 2-naphthyl isocyanide (pH 7.4, 25°C, recombinant mutant T102V); Pseudomonas fluorescens [Lakshminarasimhan 2010]
- 0.216 s-1 for 2-naphthyl isocyanide (pH 7.4, 25°C, recombinant wild-type ICH); Pseudomonas fluorescens [Lakshminarasimhan 2010]
- 0.234 s-1 for 2-naphthyl isocyanide (pH 7.4, 25°C, recombinant mutant T102S); Pseudomonas fluorescens [Lakshminarasimhan 2010]

kcat/KM:
- 4.15 mM-1 s-1 for 2-naphthyl isocyanide (pH 7.4, 25°C, recombinant wild-type ICH); Pseudomonas fluorescens [Lakshminarasimhan 2010]
- 4.53 mM-1 s-1 for 2-naphthyl isocyanide (pH 7.4, 25°C, recombinant mutant T102V); Pseudomonas fluorescens [Lakshminarasimhan 2010]
- 7.62 mM-1 s-1 for 2-naphthyl isocyanide (pH 7.4, 25°C, recombinant mutant T102S); Pseudomonas fluorescens [Lakshminarasimhan 2010]

Specific activity:
- 0.935 µmol/min/mg (purified enzyme, substrate is cyclohexyl isocyanide, pH 7.5, 25°C); Arthrobacter pascens [Sato 2010]
- 1.4 µmol/min/mg (purified recombinant mutant T102A); Pseudomonas putida [Goda 2002]
- 15.4 µmol/min/mg (purified recombinant mutant E81Q); Pseudomonas putida [Goda 2002]
- 17.3 µmol/min/mg (purified recombinant wild-type enzyme); Pseudomonas putida [Goda 2002]
- 18.7 µmol/min/mg (purified recombinant mutant E79Q); Pseudomonas putida [Goda 2002]

Function:
- metabolism (isonitrile hydratase is involved in the first step of isonitrile metabolism hydrating isonitrile to the corresponding N-substituted formamide); Arthrobacter pascens [Sato 2010]
- physiological function (isocyanide hydratase is an enzyme of the DJ-1 superfamily that hydrates isocyanides to yield the corresponding N-formamide, structural basis for catalysis, overview. ICH contains a highly conserved Cys101 that is required for catalysis and interacts with Asp17, Thr102, and an ordered water molecule in the active site. Asp17 activates the ordered water molecule to hydrate organic isocyanides. The thiolate of Cys101 is proposed to be a critical nucleophile that initiates the hydration of isocyanides); Pseudomonas fluorescens [Lakshminarasimhan 2010]

Expression:
- up-regulated (the enzyme is induced by N-benzylformamide and isonitriles benzyl isocyanide and cyclohexyl isocyanide, while benzylamine and N-benzylacetamide do not induce isonitrile hydratase activity); Arthrobacter pascens [Sato 2010]

Source tissue:
- cell culture (the enzyme is expressed in cells growing on isonitrile as the sole carbon and nitrogen sources, highest enzyme activity is strain F164 in a nutrient medium containing N-benzylformamide. No induction by growth on glycerol and (NH4)2SO4 as the sole carbon and nitrogen sources, respectively); Arthrobacter pascens [Sato 2010]

Variants:
- C101A (site-directed mutagenesis, inactive mutant); Pseudomonas putida, Pseudomonas fluorescens [Goda 2002, Lakshminarasimhan 2010]
- C101S (site-directed mutagenesis, inactive mutant, the mutant shows a stronger electron density for a water molecule between Asp17 and residue 101 compared to the wild-type enzyme); Pseudomonas fluorescens [Lakshminarasimhan 2010]
- D17E (site-directed mutagenesis, the mutant is almost inactive); Pseudomonas fluorescens [Lakshminarasimhan 2010]
- D17N (site-directed mutagenesis, the mutant is almost inactive); Pseudomonas fluorescens [Lakshminarasimhan 2010]
- D17V (site-directed mutagenesis, the mutant is almost inactive); Pseudomonas fluorescens [Lakshminarasimhan 2010]
- E79Q (site-directed mutagenesis, slightly increased activity compared to the wild-type enzyme); Pseudomonas putida [Goda 2002]
- E81Q (site-directed mutagenesis, slightly decreased activity compared to the wild-type enzyme); Pseudomonas putida [Goda 2002]
- T102A (site-directed mutagenesis, highly reduced activity compared to the wild-type enzyme); Pseudomonas putida [Goda 2002]
- T102S (site-directed mutagenesis, the mutant shows about 2fold increased activity compared to the wild-type enzyme); Pseudomonas fluorescens [Lakshminarasimhan 2010]
- T102V (site-directed mutagenesis, the mutant shows slightly increased activity compared to the wild-type enzyme, the mutation results in a substrate-inhibited enzyme); Pseudomonas fluorescens [Lakshminarasimhan 2010]

Subunits:
- x * 24211, amino acid sequence calculation; Pseudomonas putida [Goda 2002]
- dimer (2 * 59000, SDS-PAGE); Pseudomonas putida [Goda 2001]
- dodecamer (12 * 43000, SDS-PAGE); Arthrobacter pascens [Sato 2010]
- homodimer (2 * 24158, N-terminally GSH-tagged enzyme, sequence calculation, 2 * 24000, SDS-PAGE); Pseudomonas fluorescens [Lakshminarasimhan 2010]

Molecular weight:
- 24000 Da (2 * 24158, N-terminally GSH-tagged enzyme, sequence calculation, 2 * 24000, SDS-PAGE); Pseudomonas fluorescens [Lakshminarasimhan 2010]
- 24158 Da (2 * 24158, N-terminally GSH-tagged enzyme, sequence calculation, 2 * 24000, SDS-PAGE); Pseudomonas fluorescens [Lakshminarasimhan 2010]
- 24211 Da (x * 24211, amino acid sequence calculation); Pseudomonas putida [Goda 2002]
- 43000 Da (12 * 43000, SDS-PAGE); Arthrobacter pascens [Sato 2010]
- 43700 Da (recombinant ICH, sedimentation equilibrium ultracentrifugation); Pseudomonas fluorescens [Lakshminarasimhan 2010]
- 530000 Da (gel filtration); Arthrobacter pascens [Sato 2010]
- 59000 Da (2 * 59000, SDS-PAGE); Pseudomonas putida [Goda 2001]

pH optimum:
- 6-6.5; Pseudomonas putida [Goda 2001]
- 7.4 (assay at); Pseudomonas fluorescens [Lakshminarasimhan 2010]
- 7.5 (assay at); Arthrobacter pascens [Sato 2010]

pH range:
- 5.5-9 (pH 5.5: about 45% of maximal activity, potassium phosphate buffer, pH 9.0: about 30% of maximal activity, NH4OH/NH4Cl buffer); Pseudomonas putida [Goda 2001]

Temperature optimum:
- 25 °C (assay at); Pseudomonas fluorescens, Arthrobacter pascens [Lakshminarasimhan 2010, Sato 2010]
- 35 °C; Pseudomonas putida [Goda 2001]

Temperature range:
- 20-45 °C (20°C: about 55% of maximal activity, 45°C: about 55% of maximal activity); Pseudomonas putida [Goda 2001]

pH stability:
- 5.5-9.7 (most stable in the range of pH 5.5-9.7); Arthrobacter pascens [Sato 2010]

Thermal stability:
- 10 °C (30 min, 10% v/v glycerol, 3% loss of activity); Pseudomonas putida [Goda 2001]
- 20 °C (30 min, 10% v/v glycerol, 11% loss of activity); Pseudomonas putida [Goda 2001]
- 30 °C (30 min, 10% v/v glycerol, 16% loss of activity); Pseudomonas putida [Goda 2001]
- 35 °C (30 min, 10% v/v glycerol, 22% loss of activity); Pseudomonas putida [Goda 2001]
- 35-40 °C (most stable at 35°C, enzyme activity is rapidly lost above 40°C); Arthrobacter pascens [Sato 2010]
- 40 °C (30 min, 10% v/v glycerol, 31% loss of activity); Pseudomonas putida [Goda 2001]
- 45 °C (30 min, 10% v/v glycerol, 47% loss of activity); Pseudomonas putida [Goda 2001]
- 50 °C (30 min, 10% v/v glycerol, 67% loss of activity); Pseudomonas putida [Goda 2001]
- 55 °C (30 min, 10% v/v glycerol, 81% loss of activity); Pseudomonas putida [Goda 2001]

Crystal structure:
- purified recombinant wild-type and several site-directed mutants, hanging drop vapor diffusion method, for wild-type, C101S, and C101A enzymes: 0.002 ml of 20 mg/ml protein solution is mixed with 0.002 ml of reservoir solution containing 24-26% PEG 3350, 200-250 mM magnesium chloride, 100 mM CHES, pH 9.3, or 100 mM Tris-HCl, pH 8.6, and equilibration against 0.5 ml of reservoir solution, 1-3 days, for D17E enzyme: 0.002 ml of 24 mg/ml protein is mixed with 0.002 ml of reservoir solution containing 12% PEG 4000, 240 mM ammonium acetate, 100 mM sodium acetate, pH 4.6, 2-3 days at room temperature, for T102S enzyme: 0.002 ml of 17 mg/ml protein solution is mixed with 0.002 ml of reservoir solution containing 19-22% PEG 4000, 140-160 mM sodium citrate, pH 5.6, 2-3 days at room temperature, X-ray diffraction structure determination and analysis at 1.0-1.9 A resolution; Pseudomonas fluorescens [Lakshminarasimhan 2010]

Cloning:
- expression of N-terminally His-tagged wild-type and mutant ICHs in Escherichia coli strain BL21(DE3); Pseudomonas fluorescens [Lakshminarasimhan 2010]
- gene inhA, DNA and amino acid sequence determination and analysis, overexpression of wild-type and mutant enzyme in Escherichia coli; Pseudomonas putida [Goda 2002]
- InhB, DNA and amino acid sequence determination and analysis, cloning and expression in Escherichia coli strain DH10B; Arthrobacter pascens [Sato 2010]

Purification:
- native enzyme 14.6fold by ammonium sulfate fractionation followed by two steps of hydrophobic interaction chromatography; Arthrobacter pascens [Sato 2010]
- recombinant N-terminally His-tagged wild-type and mutant ICHs from Escherichia coli strain BL21(DE3) by nickel affinity chromatography, cleavage of the His-tag through thrombin, and benzamidine affinity chromatography. The final recombinant ICH protein has three vector-derived amino acids at the N terminus, GSH; Pseudomonas fluorescens [Lakshminarasimhan 2010]
- recombinant wild-type and mutants from Escherichia coli; Pseudomonas putida [Goda 2002]

Names used:
- the enzyme belongs to the DJ-1 superfamily; Pseudomonas fluorescens [Lakshminarasimhan 2010]
- ICH; Pseudomonas fluorescens [Lakshminarasimhan 2010]
- InhB; Arthrobacter pascens [Sato 2010]
- isocyanide hydratase; Pseudomonas fluorescens [Lakshminarasimhan 2010]
- isonitrile hydratase; Pseudomonas putida, Pseudomonas fluorescens, Arthrobacter pascens [Goda 2002, Lakshminarasimhan 2010, Sato 2010]

References:
[Goda 2001] Goda, M.; Hashimoto, Y.; Shimizu, S.; Kobayashi, M. Discovery of a novel enzyme, isonitrile hydratase, involved in nitrogen-carbon triple bond cleavage (2001), J. Biol. Chem., 276, 23480-23485.
[Goda 2002] Goda, M.; Hashimoto, Y.; Takase, M.; Herai, S.; Iwahara, Y.; Higashibata, H.; Kobayashi, M. Isonitrile hydratase from Pseudomonas putida N19-2. Cloning, sequencing, gene expression, and identification of its active acid residue (2002), J. Biol. Chem., 277, 45860-45865.
[Lakshminarasimhan 2010] Lakshminarasimhan, M.; Madzelan, P.; Nan, R.; Milkovic, N.M.; Wilson, M.A. Evolution of new enzymatic function by structural modulation of cysteine reactivity in Pseudomonas fluorescens isocyanide hydratase (2010), J. Biol. Chem., 285, 29651-29661.
[Sato 2010] Sato, H.; Hashimoto, Y.; Fukatsu, H.; Kobayashi, M. Novel isonitrile hydratase involved in isonitrile metabolism (2010), J. Biol. Chem., 285, 34793-34802.